cobaltous chloride
Anguilla japonica, Comparative Toxicogenomics Database, MeSH C018021

Cobaltous chloride results in increased expression of mRNA:
- VEGFA (PMID 16807025)
